Medroxyprogesterone Acetate (part 3 of 3)
Homo sapiens, Comparative Toxicogenomics Database, MeSH D017258

- [Estradiol co-treated with Bucladesine co-treated with Medroxyprogesterone Acetate] results in decreased expression of RPSAP12 mRNA (PMID 20823114)
- [Estradiol co-treated with Bucladesine co-treated with Medroxyprogesterone Acetate] results in decreased expression of RPSAP28 mRNA (PMID 20823114)
- [Estradiol co-treated with Bucladesine co-treated with Medroxyprogesterone Acetate] results in decreased expression of RPSAP3 mRNA (PMID 20823114)
- [Estradiol co-treated with Bucladesine co-treated with Medroxyprogesterone Acetate] results in decreased expression of RPSAP31 mRNA (PMID 20823114)
- [Estradiol co-treated with Bucladesine co-treated with Medroxyprogesterone Acetate] results in decreased expression of S100A14 mRNA (PMID 20823114)
- [Estradiol co-treated with Bucladesine co-treated with Medroxyprogesterone Acetate] results in increased expression of SARAF mRNA (PMID 20823114)
- [Estradiol co-treated with Bucladesine co-treated with Medroxyprogesterone Acetate] results in increased expression of SCAMP4 mRNA (PMID 20823114)
- [Estradiol co-treated with Bucladesine co-treated with Medroxyprogesterone Acetate] results in decreased expression of SDCBP mRNA (PMID 20823114)
- [Estradiol co-treated with Bucladesine co-treated with Medroxyprogesterone Acetate] results in increased expression of SEMA3A mRNA (PMID 20823114)
- [Estradiol co-treated with Bucladesine co-treated with Medroxyprogesterone Acetate] results in decreased expression of SEPTIN11 mRNA (PMID 20823114)
- [Estradiol co-treated with Medroxyprogesterone Acetate co-treated with Bucladesine co-treated with Decitabine] results in increased expression of SFN mRNA (PMID 22534328)
- [Estradiol co-treated with Medroxyprogesterone Acetate co-treated with Bucladesine] results in increased expression of SFN protein (PMID 22534328)
- [Estradiol co-treated with Bucladesine co-treated with Medroxyprogesterone Acetate] results in decreased expression of SIRPB1 mRNA (PMID 20823114)
- [Medroxyprogesterone Acetate co-treated with 8-Bromo Cyclic Adenosine Monophosphate] results in increased expression of SIRT1 protein (PMID 16709600)
- [Estradiol co-treated with Medroxyprogesterone Acetate] results in increased activity of SOD1 protein (PMID 11756571, 12093828)
- [Estradiol co-treated with Medroxyprogesterone Acetate] results in increased expression of SOD1 mRNA (PMID 11756571, 12093828)
- [Estradiol deficiency co-treated with Medroxyprogesterone Acetate deficiency] results in decreased activity of SOD1 protein (PMID 11756571)
- [Estradiol deficiency co-treated with Medroxyprogesterone Acetate deficiency] results in decreased expression of SOD1 mRNA (PMID 11756571)
- Estradiol promotes the reaction [Medroxyprogesterone Acetate results in increased activity of SOD1 protein] (PMID 11756571)
- [Medroxyprogesterone Acetate co-treated with 8-Bromo Cyclic Adenosine Monophosphate] results in increased expression of SOD1 mRNA (PMID 16709600)
- [Estradiol co-treated with Medroxyprogesterone Acetate] results in increased activity of SOD2 protein (PMID 12093828)
- [Estradiol co-treated with Medroxyprogesterone Acetate] results in increased expression of SOD2 mRNA (PMID 12093828)
- [Medroxyprogesterone Acetate co-treated with 8-Bromo Cyclic Adenosine Monophosphate] results in increased expression of SOD2 mRNA (PMID 16709600)
- [Medroxyprogesterone Acetate co-treated with 8-Bromo Cyclic Adenosine Monophosphate] results in increased expression of SOD2 protein (PMID 16709600)
- N-(2-(4-bromocinnamylamino)ethyl)-5-isoquinolinesulfonamide inhibits the reaction [Medroxyprogesterone Acetate results in increased expression of SOD2 mRNA] (PMID 20685861)
- protein kinase inhibitor peptide inhibits the reaction [[Estradiol co-treated with Medroxyprogesterone Acetate] results in increased activity of SOD2 protein] (PMID 12093828)
- WNT5A protein affects the reaction [[Medroxyprogesterone Acetate results in increased abundance of Cyclic AMP] which results in increased expression of SOD2 mRNA] (PMID 20685861)
- [Estradiol co-treated with Bucladesine co-treated with Medroxyprogesterone Acetate] results in decreased expression of SRSF7 mRNA (PMID 20823114)
- [Estradiol co-treated with Bucladesine co-treated with Medroxyprogesterone Acetate] results in decreased expression of STK38 mRNA (PMID 20823114)
- [Estradiol co-treated with Bucladesine co-treated with Medroxyprogesterone Acetate] results in decreased expression of SULF1 mRNA (PMID 20823114)
- [Estradiol co-treated with Bucladesine co-treated with Medroxyprogesterone Acetate] results in decreased expression of TAGLN mRNA (PMID 20823114)
- [Estradiol co-treated with Bucladesine co-treated with Medroxyprogesterone Acetate] results in decreased expression of TCEA1 mRNA (PMID 20823114)
- [Estradiol co-treated with Bucladesine co-treated with Medroxyprogesterone Acetate] results in increased expression of TERT mRNA (PMID 20823114)
- [Estradiol co-treated with Bucladesine co-treated with Medroxyprogesterone Acetate] results in decreased expression of TNC mRNA (PMID 20823114)
- [Estradiol co-treated with Medroxyprogesterone Acetate] results in decreased secretion of TNF protein (PMID 15866426)
- [Polyphenols co-treated with Antioxidants co-treated with Eicosapentaenoic Acid co-treated with Docosahexaenoic Acids co-treated with Medroxyprogesterone Acetate co-treated with Celecoxib] results in decreased expression of TNF (PMID 16702388)
- [Estradiol co-treated with Medroxyprogesterone Acetate co-treated with Bucladesine co-treated with Decitabine] results in increased expression of TP53 protein (PMID 22534328)
- [Estradiol co-treated with Medroxyprogesterone Acetate co-treated with Bucladesine] results in increased expression of TP53 protein (PMID 22534328)
- [Estradiol co-treated with Bucladesine co-treated with Medroxyprogesterone Acetate] results in increased expression of TPI1 mRNA (PMID 20823114)
- [Estradiol co-treated with Bucladesine co-treated with Medroxyprogesterone Acetate] results in decreased expression of TPSG1 mRNA (PMID 20823114)
- [Estradiol co-treated with Bucladesine co-treated with Medroxyprogesterone Acetate] results in increased expression of TXN mRNA (PMID 20823114)
- [Estradiol co-treated with Bucladesine co-treated with Medroxyprogesterone Acetate] results in increased expression of UBE2D4 mRNA (PMID 20823114)
- [Estradiol co-treated with Bucladesine co-treated with Medroxyprogesterone Acetate] results in decreased expression of UGCG mRNA (PMID 20823114)
- [Estradiol co-treated with Bucladesine co-treated with Medroxyprogesterone Acetate] results in decreased expression of UGT2B15 mRNA (PMID 20823114)
- [Estradiol co-treated with Bucladesine co-treated with Medroxyprogesterone Acetate] results in increased expression of USP12 mRNA (PMID 20823114)
- Medroxyprogesterone Acetate inhibits the reaction [Hydrocortisone inhibits the reaction [Lipopolysaccharides results in increased expression of VCAM1 protein]] (PMID 15358673)
- Medroxyprogesterone Acetate inhibits the reaction [Lipopolysaccharides results in increased expression of VCAM1 protein] (PMID 15358673)
- Mifepristone inhibits the reaction [Medroxyprogesterone Acetate inhibits the reaction [Lipopolysaccharides results in increased expression of VCAM1 protein]] (PMID 15358673)
- VDR gene polymorphism affects the susceptibility to [Alendronate co-treated with Estrogens, Conjugated (USP) co-treated with Medroxyprogesterone Acetate] (PMID 15739035)
- VDR gene polymorphism affects the susceptibility to [Estrogens, Conjugated (USP) co-treated with Medroxyprogesterone Acetate] (PMID 15739035)
- Mifepristone inhibits the reaction [Medroxyprogesterone Acetate results in increased expression of VEGFA mRNA] (PMID 15860260)
- [Azacitidine co-treated with Estradiol co-treated with Bucladesine co-treated with Medroxyprogesterone Acetate] results in increased expression of VIM protein (PMID 20823114)
- [Estradiol co-treated with Bucladesine co-treated with Medroxyprogesterone Acetate] results in increased expression of VPS39 mRNA (PMID 20823114)
- [Estradiol co-treated with Bucladesine co-treated with Medroxyprogesterone Acetate] results in increased expression of WNT5A mRNA (PMID 20823114)
- WNT5A protein affects the reaction [Medroxyprogesterone Acetate results in increased abundance of Cyclic AMP] (PMID 20685861)
- [Estradiol co-treated with Bucladesine co-treated with Medroxyprogesterone Acetate] results in increased expression of WWTR1 mRNA (PMID 20823114)
- [Estradiol co-treated with Bucladesine co-treated with Medroxyprogesterone Acetate] results in increased expression of ZBTB45 mRNA (PMID 20823114)
- [Medroxyprogesterone Acetate co-treated with Estradiol] results in increased expression of ZFP36L1 mRNA (PMID 19146866)
- [Estradiol co-treated with Bucladesine co-treated with Medroxyprogesterone Acetate] results in increased expression of ZNF135 mRNA (PMID 20823114)
- [Estradiol co-treated with Bucladesine co-treated with Medroxyprogesterone Acetate] results in increased expression of ZNF530 mRNA (PMID 20823114)
- [Estradiol co-treated with Bucladesine co-treated with Medroxyprogesterone Acetate] results in increased expression of ZSCAN10 mRNA (PMID 20823114)
- [Estradiol co-treated with Bucladesine co-treated with Medroxyprogesterone Acetate] results in increased expression of ZSCAN20 mRNA (PMID 20823114)

Effects on cell and tissue processes:
- [[Bezafibrate co-treated with Medroxyprogesterone Acetate] results in increased abundance of Superoxides] which results in increased apoptotic process, in Lymphocytes, Tumor Cells, Cultured (PMID 20634492)
- [Bezafibrate co-treated with Medroxyprogesterone Acetate] results in increased apoptotic process, in Lymphocytes, Tumor Cells, Cultured (PMID 20634492)
- CD40LG protein inhibits the reaction [[Bezafibrate co-treated with Medroxyprogesterone Acetate] results in increased apoptotic process], in Lymphocytes, Tumor Cells, Cultured (PMID 20634492)
- lycorine inhibits the reaction [CD40LG protein inhibits the reaction [[Medroxyprogesterone Acetate co-treated with Bezafibrate] results in increased apoptotic process]], in Lymphocytes, Tumor Cells, Cultured (PMID 20634492)
- Cannabidiol inhibits the reaction [[Medroxyprogesterone Acetate co-treated with Cyclic AMP] results in increased cell differentiation], in Endometrium, Stromal Cells, Cell Line, Transformed (PMID 31953017)
- Cannabidiol inhibits the reaction [[[[Medroxyprogesterone Acetate co-treated with Cyclic AMP] results in increased cell differentiation] which affects estradiol secretion] which results in increased secretion of Estradiol], in Decidua, Stromal Cells (PMID 31953017)
- Cannabidiol inhibits the reaction [[[Medroxyprogesterone Acetate co-treated with Cyclic AMP] results in increased cell differentiation] which results in increased expression of CYP19A1 mRNA], in Decidua, Stromal Cells (PMID 31953017)
- Cannabidiol inhibits the reaction [[[Medroxyprogesterone Acetate co-treated with Cyclic AMP] results in increased cell differentiation] which results in increased expression of FOXO1 mRNA], in Decidua, Stromal Cells (PMID 31953017)
- Cannabidiol inhibits the reaction [[[Medroxyprogesterone Acetate co-treated with Cyclic AMP] results in increased cell differentiation] which results in increased expression of IGFBP1 mRNA], in Decidua, Stromal Cells (PMID 31953017)
- Cannabidiol inhibits the reaction [[[Medroxyprogesterone Acetate co-treated with Cyclic AMP] results in increased cell differentiation] which results in increased expression of PRL mRNA], in Decidua, Stromal Cells (PMID 31953017)
- Dinoprostone promotes the reaction [[Estradiol co-treated with Medroxyprogesterone Acetate] results in increased cell differentiation], in Endometrium, Stromal Cells (PMID 7506205)
- [Estradiol co-treated with Medroxyprogesterone Acetate] results in increased cell differentiation, in Endometrium, Stromal Cells (PMID 7506205)
- [Medroxyprogesterone Acetate co-treated with Cyclic AMP] results in increased cell differentiation, in Endometrium, Stromal Cells, Cell Line, Transformed (PMID 31953017)
- [Medroxyprogesterone Acetate co-treated with Cyclic AMP] results in increased cell differentiation, in Decidua, Stromal Cells (PMID 31953017)
- [[Medroxyprogesterone Acetate co-treated with Cyclic AMP] results in increased cell differentiation] which affects estradiol secretion, in Decidua, Stromal Cells (PMID 31953017)
- [[[Medroxyprogesterone Acetate co-treated with Cyclic AMP] results in increased cell differentiation] which affects estradiol secretion] which results in increased secretion of Estradiol, in Decidua, Stromal Cells (PMID 31953017)
- [[Medroxyprogesterone Acetate co-treated with Cyclic AMP] results in increased cell differentiation] which results in increased expression of CYP19A1 mRNA, in Decidua, Stromal Cells (PMID 31953017)
- [[Medroxyprogesterone Acetate co-treated with Cyclic AMP] results in increased cell differentiation] which results in increased expression of FOXO1 mRNA, in Decidua, Stromal Cells (PMID 31953017)
- [[Medroxyprogesterone Acetate co-treated with Cyclic AMP] results in increased cell differentiation] which results in increased expression of FOXO1 mRNA, in Endometrium, Stromal Cells, Cell Line, Transformed (PMID 31953017)
- [[Medroxyprogesterone Acetate co-treated with Cyclic AMP] results in increased cell differentiation] which results in increased expression of IGFBP1 mRNA, in Decidua, Stromal Cells (PMID 31953017)
- [[Medroxyprogesterone Acetate co-treated with Cyclic AMP] results in increased cell differentiation] which results in increased expression of IGFBP1 mRNA, in Endometrium, Stromal Cells, Cell Line, Transformed (PMID 31953017)
- [[Medroxyprogesterone Acetate co-treated with Cyclic AMP] results in increased cell differentiation] which results in increased expression of PRL mRNA, in Decidua, Stromal Cells (PMID 31953017)
- [[Medroxyprogesterone Acetate co-treated with Cyclic AMP] results in increased cell differentiation] which results in increased expression of PRL mRNA, in Endometrium, Stromal Cells, Cell Line, Transformed (PMID 31953017)
- AM 251 inhibits the reaction [anandamide inhibits the reaction [[[Medroxyprogesterone Acetate co-treated with Estradiol co-treated with 8-Bromo Cyclic Adenosine Monophosphate] results in increased decidualization] which results in increased expression of PTGS2 protein]], in Endometrium, Stromal Cells, Cell Line, Transformed (PMID 26945481)
- AM 281 inhibits the reaction [anandamide inhibits the reaction [[[Medroxyprogesterone Acetate co-treated with Estradiol co-treated with 8-Bromo Cyclic Adenosine Monophosphate] results in increased decidualization] which results in increased expression of PTGS2 protein]], in Endometrium, Stromal Cells, Cell Line, Transformed (PMID 26945481)
- anandamide inhibits the reaction [[[Medroxyprogesterone Acetate co-treated with Estradiol co-treated with 8-Bromo Cyclic Adenosine Monophosphate] results in increased decidualization] which results in increased expression of PTGS2 protein], in Endometrium, Stromal Cells, Cell Line, Transformed (PMID 26945481)
- anandamide inhibits the reaction [[[Medroxyprogesterone Acetate co-treated with Estradiol co-treated with 8-Bromo Cyclic Adenosine Monophosphate] results in increased decidualization] which results in increased secretion of IGFBP1 protein], in Endometrium, Stromal Cells, Cell Line, Transformed (PMID 26945481)
- anandamide inhibits the reaction [[[Medroxyprogesterone Acetate co-treated with Estradiol co-treated with Cyclic AMP] results in increased decidualization] which results in increased expression of PTGS2 protein], in Decidua, Fibroblasts, Cells, Cultured (PMID 26945481)
- anandamide inhibits the reaction [[[Medroxyprogesterone Acetate co-treated with Estradiol co-treated with Cyclic AMP] results in increased decidualization] which results in increased secretion of IGFBP1 protein], in Decidua, Fibroblasts, Cells, Cultured (PMID 26945481)
- [Bucladesine co-treated with Medroxyprogesterone Acetate] results in increased decidualization, in Endometrium, Stromal Cells (PMID 30328349)
- [[Bucladesine co-treated with Medroxyprogesterone Acetate] results in increased decidualization] which results in decreased expression of MIR27B mRNA, in Endometrium, Stromal Cells (PMID 30328349)
- [[Bucladesine co-treated with Medroxyprogesterone Acetate] results in increased decidualization] which results in increased expression of IGFBP1 mRNA, in Endometrium, Stromal Cells (PMID 30328349)
- [[Bucladesine co-treated with Medroxyprogesterone Acetate] results in increased decidualization] which results in increased expression of PRL mRNA, in Endometrium, Stromal Cells (PMID 30328349)
- Cannabidiol inhibits the reaction [[Medroxyprogesterone Acetate co-treated with Estradiol co-treated with Colforsin] results in increased decidualization], in Endometrium, Stromal Cells, Cells (PMID 31154070)
- Cannabinol inhibits the reaction [[Medroxyprogesterone Acetate co-treated with Estradiol co-treated with Colforsin] results in increased decidualization], in Endometrium, Stromal Cells, Cells (PMID 31154070)
- Dronabinol inhibits the reaction [[Medroxyprogesterone Acetate co-treated with Estradiol co-treated with Colforsin] results in increased decidualization], in Endometrium, Stromal Cells, Cells (PMID 31154070)
- [Medroxyprogesterone Acetate co-treated with Cyclic AMP] results in increased decidualization, in Endometrium, Stromal Cells, Cell Line (PMID 32781018)
- [Medroxyprogesterone Acetate co-treated with Cyclic AMP] results in increased decidualization, in Endometrium, Stromal Cells, Cells, Cultured (PMID 32781018, 39892737)
- [[Medroxyprogesterone Acetate co-treated with Cyclic AMP] results in increased decidualization] which results in increased expression of ESR1 mRNA, in Endometrium, Stromal Cells, Cells, Cultured (PMID 39892737)
- [[Medroxyprogesterone Acetate co-treated with Cyclic AMP] results in increased decidualization] which results in increased expression of FOXO1 mRNA, in Endometrium, Stromal Cells, Cells, Cultured (PMID 39892737)
- [[Medroxyprogesterone Acetate co-treated with Cyclic AMP] results in increased decidualization] which results in increased expression of IGFBP1 mRNA, in Endometrium, Stromal Cells, Cells, Cultured (PMID 39892737)
- [[Medroxyprogesterone Acetate co-treated with Cyclic AMP] results in increased decidualization] which results in increased expression of IGFBP1 protein, in Endometrium, Stromal Cells, Cells, Cultured (PMID 39892737)
- [[Medroxyprogesterone Acetate co-treated with Cyclic AMP] results in increased decidualization] which results in increased expression of PGR mRNA, in Endometrium, Stromal Cells, Cells, Cultured (PMID 39892737)
- [[Medroxyprogesterone Acetate co-treated with Cyclic AMP] results in increased decidualization] which results in increased expression of PRL mRNA, in Endometrium, Stromal Cells, Cells, Cultured (PMID 39892737)
- [[Medroxyprogesterone Acetate co-treated with Cyclic AMP] results in increased decidualization] which results in increased expression of PRL protein, in Endometrium, Stromal Cells, Cells, Cultured (PMID 39892737)
- [Medroxyprogesterone Acetate co-treated with Estradiol co-treated with 8-Bromo Cyclic Adenosine Monophosphate] results in increased decidualization, in Endometrium, Stromal Cells, Cell Line, Transformed (PMID 26945481)
- [[Medroxyprogesterone Acetate co-treated with Estradiol co-treated with 8-Bromo Cyclic Adenosine Monophosphate] results in increased decidualization] which results in decreased abundance of anandamide, in Endometrium, Stromal Cells, Cell Line, Transformed (PMID 26945481)
- [[Medroxyprogesterone Acetate co-treated with Estradiol co-treated with 8-Bromo Cyclic Adenosine Monophosphate] results in increased decidualization] which results in increased expression of PTGS2 protein, in Endometrium, Stromal Cells, Cell Line, Transformed (PMID 26945481)
- [[Medroxyprogesterone Acetate co-treated with Estradiol co-treated with 8-Bromo Cyclic Adenosine Monophosphate] results in increased decidualization] which results in increased prostaglandin secretion, in Endometrium, Stromal Cells, Cell Line, Transformed (PMID 26945481)
- [[[Medroxyprogesterone Acetate co-treated with Estradiol co-treated with 8-Bromo Cyclic Adenosine Monophosphate] results in increased decidualization] which results in increased prostaglandin secretion] which results in increased secretion of Dinoprostone, in Endometrium, Stromal Cells, Cell Line, Transformed (PMID 26945481)
- [[Medroxyprogesterone Acetate co-treated with Estradiol co-treated with 8-Bromo Cyclic Adenosine Monophosphate] results in increased decidualization] which results in increased secretion of IGFBP1 protein, in Endometrium, Stromal Cells, Cell Line, Transformed (PMID 26945481)
- [Medroxyprogesterone Acetate co-treated with Estradiol co-treated with Colforsin] results in increased decidualization, in Endometrium, Stromal Cells, Cells (PMID 31154070)
- [Medroxyprogesterone Acetate co-treated with Estradiol co-treated with Cyclic AMP] results in increased decidualization, in Decidua, Fibroblasts, Cells, Cultured (PMID 26945481)
- [[Medroxyprogesterone Acetate co-treated with Estradiol co-treated with Cyclic AMP] results in increased decidualization] which results in decreased abundance of anandamide, in Decidua, Fibroblasts, Cells, Cultured (PMID 26945481)
- [[Medroxyprogesterone Acetate co-treated with Estradiol co-treated with Cyclic AMP] results in increased decidualization] which results in increased expression of PTGS2 protein, in Decidua, Fibroblasts, Cells, Cultured (PMID 26945481)
- [[Medroxyprogesterone Acetate co-treated with Estradiol co-treated with Cyclic AMP] results in increased decidualization] which results in increased prostaglandin secretion, in Decidua, Fibroblasts, Cells, Cultured (PMID 26945481)
- [[[Medroxyprogesterone Acetate co-treated with Estradiol co-treated with Cyclic AMP] results in increased decidualization] which results in increased prostaglandin secretion] which results in increased secretion of Dinoprostone, in Decidua, Fibroblasts, Cells, Cultured (PMID 26945481)
- [[Medroxyprogesterone Acetate co-treated with Estradiol co-treated with Cyclic AMP] results in increased decidualization] which results in increased secretion of IGFBP1 protein, in Decidua, Fibroblasts, Cells, Cultured (PMID 26945481)
- Cannabidiol inhibits the reaction [[[Medroxyprogesterone Acetate co-treated with Cyclic AMP] affects estradiol secretion] which results in increased secretion of Estradiol], in Decidua, Stromal Cells (PMID 31953017)
- [Medroxyprogesterone Acetate co-treated with Cyclic AMP] affects estradiol secretion, in Decidua, Stromal Cells (PMID 31953017)
- [[Medroxyprogesterone Acetate co-treated with Cyclic AMP] affects estradiol secretion] which results in increased secretion of Estradiol, in Decidua, Stromal Cells (PMID 31953017)
- Medroxyprogesterone Acetate results in decreased mitotic cell cycle, in Breast, Cell Line, Tumor (PMID 3166028)
- AM 251 inhibits the reaction [anandamide inhibits the reaction [[[Medroxyprogesterone Acetate co-treated with Estradiol co-treated with 8-Bromo Cyclic Adenosine Monophosphate] results in increased prostaglandin secretion] which results in increased secretion of Dinoprostone]], in Endometrium, Stromal Cells, Cell Line, Transformed (PMID 26945481)
- AM 251 inhibits the reaction [anandamide inhibits the reaction [[[Medroxyprogesterone Acetate co-treated with Estradiol co-treated with Cyclic AMP] results in increased prostaglandin secretion] which results in increased secretion of Dinoprostone]], in Decidua, Fibroblasts, Cells, Cultured (PMID 26945481)
- AM 281 inhibits the reaction [anandamide inhibits the reaction [[[Medroxyprogesterone Acetate co-treated with Estradiol co-treated with 8-Bromo Cyclic Adenosine Monophosphate] results in increased prostaglandin secretion] which results in increased secretion of Dinoprostone]], in Endometrium, Stromal Cells, Cell Line, Transformed (PMID 26945481)
- AM 281 inhibits the reaction [anandamide inhibits the reaction [[[Medroxyprogesterone Acetate co-treated with Estradiol co-treated with Cyclic AMP] results in increased prostaglandin secretion] which results in increased secretion of Dinoprostone]], in Decidua, Fibroblasts, Cells, Cultured (PMID 26945481)
- anandamide inhibits the reaction [[[Medroxyprogesterone Acetate co-treated with Estradiol co-treated with 8-Bromo Cyclic Adenosine Monophosphate] results in increased prostaglandin secretion] which results in increased secretion of Dinoprostone], in Endometrium, Stromal Cells, Cell Line, Transformed (PMID 26945481)
- anandamide inhibits the reaction [[[Medroxyprogesterone Acetate co-treated with Estradiol co-treated with Cyclic AMP] results in increased prostaglandin secretion] which results in increased secretion of Dinoprostone], in Decidua, Fibroblasts, Cells, Cultured (PMID 26945481)
- [Medroxyprogesterone Acetate co-treated with Estradiol co-treated with 8-Bromo Cyclic Adenosine Monophosphate] results in increased prostaglandin secretion, in Endometrium, Stromal Cells, Cell Line, Transformed (PMID 26945481)
- [[Medroxyprogesterone Acetate co-treated with Estradiol co-treated with 8-Bromo Cyclic Adenosine Monophosphate] results in increased prostaglandin secretion] which results in increased secretion of Dinoprostone, in Endometrium, Stromal Cells, Cell Line, Transformed (PMID 26945481)
- [Medroxyprogesterone Acetate co-treated with Estradiol co-treated with Cyclic AMP] results in increased prostaglandin secretion, in Decidua, Fibroblasts, Cells, Cultured (PMID 26945481)
- [[Medroxyprogesterone Acetate co-treated with Estradiol co-treated with Cyclic AMP] results in increased prostaglandin secretion] which results in increased secretion of Dinoprostone, in Decidua, Fibroblasts, Cells, Cultured (PMID 26945481)
- [Testosterone co-treated with Medroxyprogesterone Acetate] results in decreased spermatogenesis, in Semen (PMID 18438174)
